An enzyme

Reaction:
  ricinine + 2 H2O = 3-carboxy-4-methoxy-N-methyl-2-pyridone + NH3

Reactions in KEGG:
  Nitrile + 2 H2O <=> Carboxylate + Ammonia (R00540)
  Ricinine + 2 H2O <=> 3-Carboxy-4-methoxy-N-methyl-2-pyridone + Ammonia (R03593)

Substrates:
  ricinine; H2O

Products:
  3-carboxy-4-methoxy-N-methyl-2-pyridone; NH3

The enzyme described above: ricinine nitrilase
EC 3.5.5.2
Class: Hydrolases > Acting on carbon-nitrogen bonds, other than peptide bonds > In nitriles
Systematic name: ricinine aminohydrolase

History:
  EC 3.5.5.2 created 1972

References:
  ROBINSON WG and HOOK RH. RICININE NITRILASE. I. REACTION PRODUCT AND SUBSTRATE SPECIFICITY. J Biol Chem 239:4257-62 (1964) PMID:14247679
  HOOK RH and ROBINSON WG. RICININE NITRILASE. II. PURIFICATION AND PROPERTIES. J Biol Chem 239:4263-7 (1964) PMID:14247680
  Pace HC and Brenner C. The nitrilase superfamily: classification, structure and function. Genome Biol 2:REVIEWS0001 (2001) PMID:11380987
